Organism: Homo sapiens
Source: UbiBrowser, known E3 ligase substrates

Substrates (2):
- CTBP1 (C-terminal binding protein 1): PMID 34147029
- NME2 (NME/NM23 nucleoside diphosphate kinase 2): PMID 18535780

E3 family: HECT
E3 ubiquitin ligase: HERC5 (HECT and RLD domain containing E3 ubiquitin protein ligase 5)
